Reaction catalysed:
- dimethylsulfonioacetate + L-homocysteine = (methylsulfanyl)acetate + L-methionine + H(+)
Rhea reactions: dimethylsulfonioacetate + L-homocysteine = (methylsulfanyl)acetate + L-methionine + H(+) (RHEA:22788)

This is EC 2.1.1.3, thetin--homocysteine S-methyltransferase.
Class: Transferases (EC 2.-.-.-) > Transferring one-carbon groups (EC 2.1.-.-) > Methyltransferases (EC 2.1.1.-)
